Molecular clock control of the TGFB signaling cascade modulates brown adipogenesis
Molecular clock integration of brown adipose tissue formation and function. Deokhwa Nam, et al. Adipocyte. 2016 Apr-Jun;5(2):243-250. PMC4916866, F2

Molecular clock control of the TGFβ signaling cascade modulates brown adipogenesis. The opposing transcriptional regulators of the molecular clock circuit, Bmal1 and Rev-erbα, exerts positive and negative transcriptional regulations of key components of the TGFβ signaling pathway, through their specific E-box and RORE elements, respectively. This regulation of TGFβ pathway, a key inhibitory mechanism of brown adipocyte development, leads to suppression and promotion of mesenchymal commitment to the brown lineage and its subsequent mature differentiation to mature adipocyte by Bmal1 and Rev-erbα, respectively.

Text mining of the figure suggests these Homo sapiens genes: TGFB2, TGFB1, TGFB3
